EC 2.4.99.10: neolactotetraosylceramide alpha-2,3-sialyltransferase (BRENDA)
Reaction: CMP-N-acetylneuraminate + beta-D-galactosyl-(1->4)-N-acetyl-beta-D-glucosaminyl-(1->3)-beta-D-galactosyl-(1->4)-D-glucosyl-(1<->1)-ceramide = CMP + alpha-N-acetylneuraminyl-(2->3)-beta-D-galactosyl-(1->4)-N-acetyl-beta-D-glucosaminyl-(1->3)-beta-D-galactosyl-(1->4)-D-glucosyl-(1<->1)-ceramide
Class: Transferases > Glycosyltransferases > Transferring other glycosyl groups
Synonyms: alpha2,3-sialyltransferase VI, alpha2,3sialyltransferase VI, cytidine monophosphoacetylneuraminate-neolactotetraosylceramide sialyltransferase, paragloboside (neolactotetraosylceramide) alpha2,3sialyltransferase, SAT-3, sialyltransferase, sialyltransferase 3, ST3Gal VI, St3gal6